Target: ST8SIA6
Organism: Homo sapiens
Identifier: P61647
Protein name: Alpha-2,8-sialyltransferase 8F

Regulation collected from pathway and interaction resources:
FOXP3 (Forkhead box protein P3) regulates transcription of ST8SIA6 [HTRIdb; PMID 20554955]
GATA3 (Trans-acting T-cell-specific transcription factor GATA-3) induces transcription of ST8SIA6 [DoRothEA-A, HTRI, HTRIdb, PAZAR, DoRothEA confidence A; PMID 19559773]

Intercellular roles and location: intracellular, transmembrane